Protein: Lat2 (linker for activation of T cells family, member 2)
Organism: Mus musculus
Source: PhosphoSitePlus regulatory sites
Protein type: Adaptor/scaffold; Membrane protein, integral
UniProt: Q9JHL0

Modified sites with a known effect (5):
- Y98 phosphorylation: EGPESPRyQNFYKGS | domain LAT2 | process: signaling pathway regulation | note: plays a negative role in TCR and FcRI-mediated and no role in LPS-mediated signaling | PMID 22308309
- Y121 phosphorylation: VDPIPTNyYNWGCFQ | domain LAT2 | process: signaling pathway regulation | note: plays a negative role in TCR and FcRI-mediated and no role in LPS-mediated signaling | PMID 22308309
- Y139 phosphorylation: EDDDSNSyENVLVCK | domain LAT2 | process: signaling pathway regulation | note: plays a negative role in TCR and FcRI-mediated and no role in LPS-mediated signaling | PMID 22308309
- Y160 phosphorylation: GVEDFEDyQNSVSIH | domain LAT2 | process: signaling pathway regulation | note: plays a negative role in TCR and FcRI-mediated and no role in LPS-mediated signaling | PMID 22308309
- Y192 phosphorylation: SPDEEPDyVNGDVAA | domain LAT2 | process: signaling pathway regulation | note: plays a negative role in TCR and FcRI-mediated and no role in LPS-mediated signaling | PMID 22308309
